Possible Homo sapiens genes, matched automatically to the figure's text: DNMT3A, C7, GAB2, NPM1
Possible Mus musculus genes, matched automatically to the figure's text: Dnmt3a, C7, Gab2, Npm1, ras

Caption: AMLs arising in a mouse model expressing two common initiating mutations (Dnmt3aR878H and Npm1cA) frequently acquire a single-copy amplification of chromosome 7, which includes the Gab2 gene locus. Overexpression of Gab2, driven by genetic amplification and/or the PML:RARA fusion protein, can accelerate AML development and promote the survival of fully transformed AML cells. The unique GAB2 interactome formed in the presence of mutant NPM1 activates downstream AKT and ERK signaling in a posttranscriptional manner, highlighting a critical role for GAB2 as a potentially targetable “missing link” between AML-initiating mutations and RTK/RAS pathway mutations associated with AML progression
Paper: GAB2 couples genetic drivers and signaling networks in acute myeloid leukemia. Amanda Luvisotto, et al. J Clin Invest. 2025 Nov 3;135(21). PMC12578398, F1
Pathway figure: GAB2 links initiating mutations and progression signaling in myeloid leukemogenesis
